Mechanism of action of PIs, immunomodulators, and HDACi.Notes: Proteasomes are intracellular structures which catabolize proteins that are marked with ubiquitin
Salvage therapies in relapsed and/or refractory myeloma: what is current and what is the future?. Nishitha Thumallapally, et al. Onco Targets Ther. 2016;9:4843-4858. PMC4981158, Figure 1

Mechanism of action of PIs, immunomodulators, and HDACi.Notes: Proteasomes are intracellular structures which catabolize proteins that are marked with ubiquitin. PI block this mechanism of action causing accumulation of proteins triggering cell death. New molecular target identified for IMiD is cereblon, which is a key component of E3 ubiquitin ligase. This binding catalyzes ubiquitination of transcription factors IKZF1/IKZF3 eventually degrading them. IMiDs also modulate and inhibit angiogenesis and activate NK cells. HDAC enzymes regulate acetylation of the N-terminals of histones and other transcription factors. This is blocked by HDACi causing downregulation of protein expression. HDAC is also known to activate aggresome–proteasome pathway, which is blocked by HDACi. Reprinted by permission from Macmillan Publisher Ltd: Bone Marrow Transplant. Cornell RF, Kassim AA. Evolving paradigms in the treatment of relapsed/refractory multiple myeloma: increased options and increased complexity. 2016;51(4):479–491. Copyright 2016.Abbreviations: DAC, deacetylase; DACi, deacetylase inhibitor; HDAC, histone deacetylase; HDACi, histone deacetylase inhibitor; IMiD, immunomodulatory drug; MM, multiple myeloma; MOA, mechanism of action; NK, natural killer; PI, proteasome inhibitor.
